Reaction: Phospholipids [side 1] + H(+) [side 2] + ADP [side 2] + phosphate [side 2] = Phospholipids [side 2] + ATP [side 2] + H2O [side 2]
Mass and charge balanced. Transport between compartments.
Compounds:
- Phospholipids (MNXM1586; seedM:cpd27865), C5H5O8P*3, charge -1, SMILES [*]OP(=O)([O-])OCC(COC([*])=O)OC([*])=O
- H(+) (MNXM1; mnx:PROTON), H, charge 1, SMILES [H+]
- ADP (MNXM40333; chebi:456216), C10H12N5O10P2, charge -3, SMILES NC1=NC=NC2=C1N=CN2[C@@H]1O[C@H](COP(=O)([O-])OP(=O)([O-])[O-])[C@@H](O)[C@H]1O
- phosphate (MNXM9; chebi:43474), HO4P, charge -2, SMILES [H]OP(=O)([O-])[O-]
- ATP (MNXM3; chebi:30616), C10H12N5O13P3, charge -4, SMILES NC1=NC=NC2=C1N=CN2[C@@H]1O[C@H](COP(=O)([O-])OP(=O)([O-])OP(=O)([O-])[O-])[C@@H](O)[C@H]1O
- H2O (WATER; mnx:WATER), H2O, charge 0, SMILES [H]O[H]

The same reaction in each source database:
- ModelSEED: H2O [inside] + ATP [inside] + Phospholipids [inside] = ADP [inside] + Phosphate [inside] + H+ [inside] + Phospholipids [outside]

Names: Mg2+-ATPase; 3.6.3.1-RXN.ce; ATP phosphohydrolase (phospholipid-flipping); aminophospholipid-transporting ATPase; flippase; phospholipid-translocating ATPase; P-type phospholipid transporter
EC numbers: 3.6.3.1 (Transferred entry: 7.6.2.1); 7.6.2.1 (P-type phospholipid transporter)
Source identifiers: ModelSEED rxn18188
MetaNetX MNXR174516
